OptFlux repository model Arabidopsis_core_model: arginine synthesis, IMP synthesis, AMP synthesis
Organism: Arabidopsis thaliana
1 reaction and 1 gene.

1. Fum hydratase, EC 4.2.1.2
   H2O, water + Fumarate -> Malate  (cytosol)
   Genes: FUM2